Text mining of the figure suggests these Homo sapiens genes: NFKB1, BCL2, MMP9

Caption: The schematic diagram of simultaneous targeting therapy for lung metastasis and breast tumor.
Paper: Simultaneous targeting therapy for lung metastasis and breast tumor by blocking the NF-κB signaling pathway using Celastrol-loaded micelles. Yue Zhao, et al. Drug Deliv. 2018;25(1):341-352. PMC6058533, Scheme 1
Pathway figure: The schematic diagram of simultaneous targeting therapy for lung metastasis and breast tumor
